Influence of the Hippo-YAP signalling pathway on tumor associated macrophages (TAMs) and its implications on cancer immunosuppressive microenvironment
Influence of the Hippo-YAP signalling pathway on tumor associated macrophages (TAMs) and its implications on cancer immunosuppressive microenvironment. Wenjie Yang, et al. Ann Transl Med. 2020 Mar;8(6):399. PMC7186717, F2

The Hippo signalling pathway in tumour cells and its association with tumour-associated macrophages (TAMs): mammalian sterile 20-like kinases 1 and 2 (MST1/2) combine with the scaffolding protein Salvador/WW45 to phosphorylate the NDR family kinases Lats1 and Lats2 (Lats1/2) downstream, and the adaptor protein Mob1, after which, they phosphorylate the YAP and TAZ. Phosphor-YAP and TAZ would be sustained and degraded in the cytoplasm, thereby preventing nuclear accumulation and leading to cell proliferation, PD-L1 expression, and drug resistance. Furthermore, aberrant YAP transcription in the nucleus is highly correlated with the secretion of IL-6, IL-4, MCP-1, CSF-1, and IL-13, which might enable the infiltration of recruited TAMs and induce M2 polarization. The alternatively (M2) activated TAMs are anti-inflammatory cells, which exacerbate the migration and proliferation of tumour cells.

Possible Homo sapiens genes, matched automatically to the figure's text: MST1, ICAM1, CD80
Possible Mus musculus genes, matched automatically to the figure's text: Mst1, Csf1, Fasl, Cd80
